Enzyme: sarcosine oxidase (5,10-methylenetetrahydrofolate-forming)
EC 1.5.3.24
Class: Oxidoreductases > Acting on the CH-NH group of donors > With oxygen as acceptor
Systematic name: sarcosine, 5,6,7,8-tetrahydrofolate:O2 oxidoreductase (demethylating,5,10-methylenetetrahydrofolate-forming)
Also called: TSOX; sarcosine oxidase (ambigious); heterotetrameric sarcosine oxidase

Reaction:
- sarcosine + 5,6,7,8-tetrahydrofolate + O2 = glycine + 5,10-methylenetetrahydrofolate + H2O2

Reactions in KEGG:
- Sarcosine + Tetrahydrofolate + Oxygen <=> Glycine + 5,10-Methylenetetrahydrofolate + Hydrogen peroxide (R12967)

Substrates:
- sarcosine; 5,6,7,8-tetrahydrofolate; O2

Products:
- glycine; 5,10-methylenetetrahydrofolate; H2O2

Pathways:
- Glycine, serine and threonine metabolism (map00260)
- Metabolic pathways (map01100)

Comment:
- The enzyme, found in some bacterial species, is composed of four different subunits and two active sites connected by a large "reaction chamber". An imine intermediate is transferred between the sites, eliminating the production of toxic formaldehyde. The enzyme contains three cofactors: noncovalently bound FAD and NAD+, and FMN that is covalently bound to a histidine residue. In the absence of folate the enzyme catalyses the reaction of EC 1.5.3.1, sarcosine oxidase (formaldehyde-forming).

Orthologs:
- sarcosine oxidase, subunit beta (soxB, K00303)
- sarcosine oxidase, subunit gamma (soxG, K00305)
- sarcosine oxidase, subunit alpha (soxA, K00302)
- sarcosine oxidase, subunit delta (soxD, K00304)

History:
- EC 1.5.3.24 created 2022

References:
- Hayashi S et al. Corynebacterium sarcosine oxidase: a unique enzyme having covalently-bound and noncovalently-bound flavins. Biochem Biophys Res Commun 96:924-30 (1980) PMID:6158947
- Suzuki M. Purification and some properties of sarcosine oxidase from Corynebacterium sp. U-96. J Biochem (Tokyo) 89:599-607 (1981) PMID:7240129
- Chlumsky LJ et al. Preparation and properties of recombinant corynebacterial sarcosine oxidase: evidence for posttranslational modification during turnover with sarcosine. Biochemistry 32:11132-42 (1993) PMID:7692961
- Chlumsky LJ et al. Identification of the covalent flavin attachment site in sarcosine oxidase. Biochemistry 37:2089-95 (1998) PMID:9485355
- Eschenbrenner M et al. Organization of the multiple coenzymes and subunits and role of the covalent flavin link in the complex heterotetrameric sarcosine oxidase. Biochemistry 40:5352-67 (2001) PMID:11330998
